Relations of Homo sapiens S100G in Comparative Toxicogenomics Database, through Pathway Commons
Pathway Commons computed the links between genes from records about chemicals. Many just mean that two genes share a chemical or a treatment in the cited papers.

S100G has its expression controlled by PPARA [PMID 19710929].
S100G is affected by CGP 52608 [PMID 28238834]; L-ascorbic acid [PMID 17639512]; calcitriol [PMID 15824121, 15883024, 16491319, 16857747, 33033332]; paracetamol [PMID 26690555]; perfluorohexanesulfonic acid [PMID 25812627]; perfluorononanoic acid [PMID 25812627]; perfluorooctane-1-sulfonic acid [PMID 25812627]; perfluorooctanoic acid [PMID 25812627, 33033332]; pirinixic acid [PMID 19710929]; quercetin [PMID 17639512].
S100G is in a complex with RORA.